An enzyme

## Reaction
geranylgeranyl diphosphate = delta-araneosene + diphosphate

## Reactions in KEGG
Geranylgeranyl diphosphate <=> delta-Araneosene + Diphosphate (R13230)

## Substrates
geranylgeranyl diphosphate

## Products
delta-araneosene; diphosphate

Name of this enzyme: delta-araneosene synthase
EC 4.2.3.215
Class: Lyases > Carbon-oxygen lyases > Acting on phosphates
Systematic name: geranylgeranyl-diphosphate diphosphate-lyase [cyclizing, delta-araneosene-forming]

## Comment
Isolated from the fungus Colletotrichum gloeosporioidea. delta-Araneosene may be involved in the biosynthesis of dolasta-1(15),8-diene (see EC 4.2.3.214, dolasta-1(15),8-diene synthase) and cycloaraneosene (see EC 4.2.3.191, cycloaraneosene synthase).

## Orthologs
dolasta-1(15),8-diene / delta-araneosene synthase (DS, K27203)

## History
EC 4.2.3.215 created 2023

## References
Bian G et al. A Clade II-D Fungal Chimeric Diterpene Synthase from Colletotrichum gloeosporioides Produces Dolasta-1(15),8-diene. Angew Chem Int Ed Engl 57:15887-15890 (2018) PMID:30277637
